Relations of Homo sapiens 10-formyltetrahydrofolate(2-) in Recon X, through Pathway Commons
Pathway Commons derived these pairs by rule from the database's reactions. Any PMIDs belong to those reactions, and may not test the pair.

10-formyltetrahydrofolate(2-) is produced from (6R)-5,10-methenyltetrahydrofolate [PMID 2786332, 8218174, 12937168, 21163947, 24733394]; (6S)-5,6,7,8-tetrahydrofolate(2-) [PMID 2183217, 9328467, 9378707, 9473452, 11948179, 12450384 and 2 more]; 5-formamido-1-(5-phospho-D-ribosyl)imidazole-4-carboxamide(2-) [PMID 9378707, 11948179, 14966129]; N(2)-formyl-N(1)-(5-phospho-D-ribosyl)glycinamide(2-) [PMID 2183217, 9328467, 9473452, 12450384]; formate [PMID 12937168, 16171773, 19948730].
10-formyltetrahydrofolate(2-) is used to produce (6R)-5,10-methenyltetrahydrofolate [PMID 2786332, 12937168]; (6S)-5,6,7,8-tetrahydrofolate(2-) [PMID 2147474, 2183217, 2733692, 8567683, 9328467, 9378707 and 8 more]; 5-formamido-1-(5-phospho-D-ribosyl)imidazole-4-carboxamide(2-) [PMID 8567683, 9378707, 11096114, 11948179, 14966129, 18388293]; ATP(4-) [PMID 12937168, 16171773, 19948730]; N(2)-formyl-N(1)-(5-phospho-D-ribosyl)glycinamide(2-) [PMID 2183217, 9328467, 9473452, 12450384]; formate [PMID 12937168, 16171773, 19948730].
10-formyltetrahydrofolate(2-) reacts with 5-amino-1-(5-phospho-D-ribosyl)imidazole-4-carboxamide(2-) [PMID 8567683, 9378707, 11096114, 11948179, 14966129, 18388293]; ADP [PMID 12937168]; L-glutamate(1-) [PMID 10777604]; N(1)-(5-phospho-D-ribosyl)glycinamide(1-) [PMID 2183217, 9328467, 9473452, 12450384]; hydrogenphosphate [PMID 12937168, 16171773, 19948730].